Non small cell lung cancer pathway circuit
MiRNA therapeutics based on logic circuits of biological pathways. Valeria Boscaino, et al. BMC Bioinformatics. 2019;20(Suppl 9):344. PMC6873406, F10

Non small cell lung cancer pathway circuit. In red boxes proliferative outputs and in blue boxes pro-apoptosis outputs are included

Possible Homo sapiens genes, matched automatically to the figure's text: EGFR, CCND1, GRB2, KRAS, RASSF1, ERBB2, BAD, PTEN, STAT3, JAK3, EGF
